Organism: Homo sapiens
Category: Metabolic

## Compounds and other labels in the diagram
Amino acids; Protein

Pathway: Etokimab Drug Metabolism (SMP0130345)